polyneuridine-aldehyde esterase
KEGG ortholog K08233
Symbol: PNAE
EC: 3.1.1.78

Reactions catalysed
Polyneuridine aldehyde + H2O <=> 16-Epivellosimine + CO2 + Methanol (R05825)

Pathways
Indole alkaloid biosynthesis (map00901)
Metabolic pathways (map01100)
Biosynthesis of secondary metabolites (map01110)

Modules
Ajmaline biosynthesis, geissoschizine => ajmaline (M00979)

Functional classification
Enzymes > 3. Hydrolases > 3.1  Acting on ester bonds > 3.1.1  Carboxylic-ester hydrolases > 3.1.1.78  polyneuridine-aldehyde esterase

Cross-references
GO: 0050529

References
Dogru E et al. The gene encoding polyneuridine aldehyde esterase of monoterpenoid indole alkaloid biosynthesis in plants is an ortholog of the alpha/betahydrolase super family. Eur J Biochem 267:1397-406 (2000) doi:10.1046/j.1432-1327.2000.01136.x
